Cobalt (III) Ethylenediaminetetraacetic acid (cpd30656) in ModelSEED biochemistry

Synonyms: Cobalt (III) EDTA

Formed in:
- Cobalt (III) Ethylenediaminetetraacetic acid [inside] <=> Cobalt (III) Ethylenediaminetetraacetic acid [outside] (rxn39135)